Cd302 (MGI:MGI:1913455)
GO-CAM causal activity model. Organism: Mus musculus.

Annotated activities:
- Cd302 acts causally upstream of or within phagocytosis [sequence orthology: GO_REF:0000008]
Other statements:
- Cd302 (located in cell cortex) [sequence orthology: GO_REF:0000008]
- Cd302 (located in filopodium) [sequence orthology: GO_REF:0000008]